M6PR: pathway-derived functional interactions
Reactome functional interaction network. Organism: Homo sapiens.

- M6PR acts on [catalysis] ARSA.
- M6PR is functionally linked, without direction, to [same complex, shared input] AAK1, ACTR2, ACTR3, AMPH, ARPC1A, ARPC2, ARPC3, ARPC4, ARPC5, BIN1, CLTA, CLTB, CLTC, CLTCL1, CTTN, DNAJC6, DNM2, EPS15, FCHO1, FCHO2, FNBP1, FNBP1L, GAK, GAPVD1, GCC2, HIP1, HIP1R, HSPA8, ITSN1, NECAP1, OCRL, PACSIN2, PIK3C2A, RAB5A, REPS1, RHOBTB3, SGIP1, SH3GL2, SNX9, STX10, STX16, SYNJ1, SYNJ2, TRIP10, VPS51, VPS52, VPS53, VPS54, VTI1A, WASL.
- M6PR is functionally linked, without direction, to [same complex] PLIN3, RAB9A, RABEPK, VAMP3.
- M6PR is inhibited by (-) [inhibition, same complex, shared input] AP2A1, AP2A2, AP2B1, AP2M1, AP2S1.